Organism: Homo sapiens

Subunits:
Apoptosis regulator Bcl-2 (BCL2, UniProt P10415). Suppresses apoptosis in a variety of cell systems including factor-dependent lymphohematopoietic and neural cells. Regulates cell death by controlling the mitochondrial membrane permeability. Appears to function in a feedback loop system with caspases. Inhibits caspase activity either by preventing the release of cytochrome c from the mitochondria and/or by binding to the apoptosis-activating factor (APAF-1). May attenuate inflammation by impairing NLRP1-inflammasome activation, hence CASP1 activation and IL1B release (PubMed:17418785).
Calmodulin-1 (CALM1, UniProt P0DP23). Calmodulin mediates the control of a large number of enzymes, ion channels, aquaporins and other proteins through calcium-binding. Among the enzymes to be stimulated by the calmodulin-calcium complex are a number of protein kinases and phosphatases. Together with CCP110 and centrin, is involved in a genetic pathway that regulates the centrosome cycle and progression through cytokinesis (PubMed:16760425). Mediates calcium-dependent inactivation of CACNA1C (PubMed:26969752). Positively regulates calcium-activated potassium channel activity of KCNN2 (PubMed:27165696).
Peptidyl-prolyl cis-trans isomerase FKBP8 (FKBP8, UniProt Q14318), EC 5.2.1.8. Constitutively inactive PPiase, which becomes active when bound to calmodulin and calcium. Seems to act as a chaperone for BCL2, targets it to the mitochondria and modulates its phosphorylation state. The BCL2/FKBP8/calmodulin/calcium complex probably interferes with the binding of BCL2 to its targets. The active form of FKBP8 may therefore play a role in the regulation of apoptosis

Enzyme or complex: CALM1-FKBP38-BCL2 complex